Relations of Homo sapiens PIP5K1A in HumanCyc, through Pathway Commons
These relations were computed from reaction records, so a cited paper may support only one of the underlying steps.

PIP5K1A catalyses a step that follows the step catalysed by TPTE2 [PMID 2170402].